KRTAP4-2: innate immunity interactions
Curated in InnateDB. Organism: Homo sapiens.

ALDH3B1 interacts with KRTAP4-2 (physical association). two hybrid, PMID 25416956
AQP1 interacts with KRTAP4-2 (physical association). two hybrid, PMID 25416956
BYSL interacts with KRTAP4-2 (physical association). two hybrid, PMID 25416956